Ortholog: protein N-lysine methyltransferase METTL21D
KEGG ortholog K21806
Symbol: VCPKMT, METTL21D
EC: 2.1.1.-

Functional classification
  KEGG Orthology (KO) > Brite Hierarchies > Protein families: genetic information processing > Messenger RNA biogenesis
  Messenger RNA biogenesis > Eukaryotic type > mRNA surveillance and transport factors > Transport factors > Ran-mediated transport factors

Genes in model organisms
  Homo sapiens (human): VCPKMT
  Mus musculus (house mouse): Vcpkmt
  Caenorhabditis elegans (nematode): vkmt-1
  Arabidopsis thaliana (thale cress): AT1G08125, AT5G44170
  Rattus norvegicus (rat): Vcpkmt
  Danio rerio (zebrafish): vcpkmt
  Oryza sativa japonica (Japanese rice): 4331155, 4339620

Cross-references
  GO: 0016279

References
  Kernstock S et al. Lysine methylation of VCP by a member of a novel human protein methyltransferase family. Nat Commun 3:1038 (2012) doi:10.1038/ncomms2041
